Curated chemical-gene interactions, Comparative Toxicogenomics Database
Organism: Anolis carolinensis

The compound binds to protein:
- ESR1 (PMID 11162928)

Compound: Tamoxifen (MeSH D013629)
